mepazine
Homo sapiens, Comparative Toxicogenomics Database, MeSH C100190

Mepazine results in decreased activity of protein:
- KCNH2 (PMID 28551711)

Interactions in context:
- mepazine inhibits the reaction [SLC22A2 protein results in increased uptake of 4-(4-dimethylaminostyryl)-1-methylpyridinium] (PMID 21599003)
